Organism: Homo sapiens

Components:
DLG4 (MAGUK scaffold protein DLG4, UniProt P78352)
SCRIB (Protein scribble homolog, UniProt Q14160)
LLGL2 (LLGL scribble cell polarity complex component 2, UniProt Q6P1M3)

Evidence: biological system reconstruction evidence based on inference from background scientific knowledge used in manual assertion (ECO:0005547)
References: PMID 32411799, PMID 23397623

Complex: Scribble cell polarity complex, DLG4-LLGL2-SCRIB variant
Complex Portal accession: CPX-6186
Also called: Scribble/Lgl/Dlg polarity protein complex

Evolutionarily conserved complex that acts as a key regulator of cell polarity and cell shape. It plays a major role in establishment, regulation, and maintenance of apicobasal polarity in epithelial cells. It localizes to the basolateral membrane in epithelial cells and is required for proper localization of the other PDZ protein complexes involved in apicobasal polarity: CRUMBS (CPX-6166, CPX-6167 and CPX-6180) and PAR.

Properties: In humans they exist five DLG (DLG1-5) and two LGL (LLGL1-2) genes.

Gene Ontology: establishment or maintenance of epithelial cell apical/basal polarity (GO:0045197); adherens junction (GO:0005912)